Signaling pathways that the exosome may regulate
The role of natural exosomes from SHED-MSC in immunoregulation of M0/M1 polarized macrophage cells. Ali Fallah, et al. Front Immunol. 2025;16(NA). PMC11842380, F12

Potential signaling pathways that the exosome may regulate. SHED-MSC-EXOs likely modify the balance of macrophages and immunoregulatory macromolecules in M0/M1 polarized macrophages by inhibiting signaling pathway A and enhancing signaling pathway B, leading to a shift towards immunosuppressive macromolecules and the M2 phenotype. (A) Mitochondrial oxidative stress: An increase in HIF-1 α expression results in heightened activity of the glycolytic and pentose phosphate pathways, leading to greater production of NADPH oxidase and Inducible nitric oxide synthase enzymes, which subsequently generate hydrogen peroxide and nitric oxide in these cells. The levels of reactive oxygen species and nitric oxide can influence cell survival differently, depending on their concentration. They have the potential to activate the NF-κB pathway and disrupt cellular membrane homeostasis, which diminishes antioxidant defenses. This disruption may trigger the intrinsic mitochondrial apoptosis pathway through the activation of cytochrome c and the cleavage of caspase 3 and caspase 7. Additionally, it can initiate the extrinsic apoptosis pathway by activating ASK1 and JNK; Oxidative stress induced by LPS: Within the TLR/Myd-88/NF-κB signaling pathway, IκB undergoes degradation, and RelA (p65)/p50 gets phosphorylated, enabling their entry into the nucleus as a complex. For the activation of specific target genes regulated by NF-κB, the RelA (p65)/p50 subunit must engage with CBP/p300. The pathways activated by LPS-TLR and ROS-NFκB disrupt antioxidant defenses, leading to heightened release of pro-inflammatory cytokines; M1 macrophage polarization occurs when there is an elevation in the activation of NF-κB and STAT1, along with the stimulation of Notch1 and NF-kappa B by LPS and toll-like receptors, as well as the activation of IRF5 in response to inflammation. This results in a predominance of M1 macrophages, which perform proinflammatory functions that can harm tissues. Furthermore, the JAK-STAT signaling pathway is significantly linked to the functional characteristics of macrophages, and IFN influences their activities via this pathway. (B) The increase in M2 macrophage polarization, which is associated with immune tolerance and tissue repair, is mainly driven by the activation of STAT3 and STAT6 via IL-4/13 and IL-10. PPARδ and PPARγ play roles in regulating various aspects of M2 macrophage activation and oxidative metabolism. KLF-4, which is activated by STAT6, enhances M2 macrophage functions by suppressing NF-κB/HIF-1α-dependent transcription. IL-4 triggers the activation of c-Myc and IRF-4, which manage the expression of genes related to M2 polarization and inhibit IRF5-mediated M1 polarization. IL-10 promotes M2 polarization by activating the p50 NF-κB homodimer, c-Maf, and STAT3. CD9 interacts with FcγRs, influencing phagocytosis signaling pathways and inflammatory responses, while also inhibiting M1 macrophage activation by LPS and TNF-α by preventing the localization of CD14 into lipid rafts. CD81 interacts with Rac1 to block the downstream activation of STAT1 through interferon-alpha/beta receptor signaling

Candidate Homo sapiens genes, from OCR of the figure and alias matching: MAK, CD86, CD80, IL4R
